Pathway figure: elected metabolic pathways in a schematic rendition of a mitochondrion
Paper: Muscle glycogenoses: an overview. S Di Mauro. Acta Myol. 2007 Jul;26(1):35-41. PMC2949320, F1

Caption: elected metabolic pathways in a schematic rendition of a mitochondrion. The spirals indicate the sequential reactions of the β-oxidation pathway, resulting in the liberation of acetyl-coenzyme A (CoA) and the reduction of flavoprotein. Abbreviations: ADP, adenosine diphosphate; ATP, adenosine triphosphate; CACT, carnitine acyl-carnitine translocase; CoQ, coenzyme Q; CPT, carnitine palmitoyltransferase; DIC, dicarboxylate carrier; ETF, electron-transfer flavoprotein; ETFDH, electron-transfer flavoprotein dehydrogenase; FAD, flavin adenine dinucleotide; FADH2, reduced FAD; PDHC, pyruvate dehydrogenase complex; TCA, tricarboxylic acid; I, complex I; II, complex II; III, complex III; IV, complex IV; V, complex V.
